Organism: Mus musculus
Source: miRTarBase
Content: experimentally tested microRNA to target interactions; genes are those of the organism named

Weak evidence from HITS-CLIP聽, PMID 24038734 (1):
Itga11

microRNA: hsa-miR-6732-5p
